MNXR167087: reaction in the MetaNetX namespace

Reaction: 3-oxotetradecasphinganine (MNXM101819) + H(+) (MNXM1) + NADPH (MNXM738702) = tetradecasphinganine (MNXM109222) + NADP(+) (MNXM5)
Mass and charge balanced.
Compounds:
- 3-oxotetradecasphinganine (MNXM101819; chebi:71008), C14H30NO2, charge 1, SMILES CCCCCCCCCCCC(=O)[C@@H]([NH3+])CO
- H(+) (MNXM1; mnx:PROTON), H, charge 1, SMILES [H+]
- NADPH (MNXM738702; chebi:57783), C21H26N7O17P3, charge -4, SMILES NC(=O)C1=CN([C@@H]2O[C@H](COP(=O)([O-])OP(=O)([O-])OC[C@H]3O[C@@H](N4C=NC5=C4N=CN=C5N)[C@H](OP(=O)([O-])[O-])[C@@H]3O)[C@@H](O)[C@H]2O)C=CC1
- tetradecasphinganine (MNXM109222; chebi:71010), C14H32NO2, charge 1, SMILES CCCCCCCCCCC[C@@H](O)[C@@H]([NH3+])CO
- NADP(+) (MNXM5; chebi:58349), C21H25N7O17P3, charge -3, SMILES NC(=O)C1=CC=C[N+]([C@@H]2O[C@H](COP(=O)([O-])OP(=O)([O-])OC[C@H]3O[C@@H](N4C=NC5=C4N=CN=C5N)[C@H](OP(=O)([O-])[O-])[C@@H]3O)[C@@H](O)[C@H]2O)=C1

The same reaction in each source database:
- Rhea 35687: tetradecasphinganine + NADP(+) = 3-oxotetradecasphinganine + NADPH + H(+)
